Riboflavin biosynthesis in Mesorhizobium japonicum (strain LMG 29417 / CECT 9101 / MAFF 303099) (Mesorhizobium loti (strain MAFF 303099))

Class: Cofactor biosynthesis

Sub-pathway: riboflavin from 2-hydroxy-3-oxobutyl phosphate and 5-amino-6-(D-ribitylamino)uracil
Step 1 of 2: 6,7-dimethyl-8-ribityllumazine synthase 1, gene ribH1 (mlr8409), UniProt Q983B0, EC 2.5.1.78
  (2S)-2-hydroxy-3-oxobutyl phosphate + 5-amino-6-(D-ribitylamino)uracil = 6,7-dimethyl-8-(1-D-ribityl)lumazine + phosphate + 2 H2O + H(+) [RHEA:26152] PMID:17854827
  Function: Catalyzes the formation of 6,7-dimethyl-8-ribityllumazine by condensation of 5-amino-6-(D-ribitylamino)uracil with 3,4-dihydroxy-2-butanone 4-phosphate. This is the penultimate step in the biosynthesis of riboflavin.
Step 1 of 2: 6,7-dimethyl-8-ribityllumazine synthase 2, gene ribH2 (mll7281), UniProt Q986N2, EC 2.5.1.78
  (2S)-2-hydroxy-3-oxobutyl phosphate + 5-amino-6-(D-ribitylamino)uracil = 6,7-dimethyl-8-(1-D-ribityl)lumazine + phosphate + 2 H2O + H(+) [RHEA:26152] PMID:17854827
  Function: Catalyzes the formation of 6,7-dimethyl-8-ribityllumazine by condensation of 5-amino-6-(D-ribitylamino)uracil with 3,4-dihydroxy-2-butanone 4-phosphate. This is the penultimate step in the biosynthesis of riboflavin.
